trpc1 (ZFIN:ZDB-GENE-070830-1)
Organism: Danio rerio
Type: Gene Ontology causal activity model

Annotated activities:
- trpc1 acts causally upstream of or within angiogenesis [PMID 20185799]
- trpc1 acts causally upstream of or within vasculogenesis [PMID 20185799]
- trpc1 acts causally upstream of or within filopodium assembly [PMID 20185799]